Biotransformation rule bt0216: Ethylbenzenoid -> Styrene derivative (EAWAG-BBD)

Aerobic Likelihood: Unlikely
EAWAG-BBD Reaction(s):
- Ethylbenzene => Styrene (C=Cc1ccccc1) + 2H+ + 2e-; catalysed by naphthalene 1,2-dioxygenase (EC 1.14.12.12); reference: Lee K, Gibson DT. Appl Environ Microbiol (1996) 62(9): 3101-6.
Enzymes whose known reactions match this rule in silico (enviLink): (S)-1-phenylethanol dehydrogenase (EC 1.1.1.311); naphthalene 1,2-dioxygenase (EC 1.14.12.12).